Organism: Monodelphis domestica (Gray short-tailed opossum)

Sub-pathway: (S)-lactate from pyruvate
Step 1 of 1: L-lactate dehydrogenase A chain, gene LDHA, UniProt Q9XT87, EC 1.1.1.27, 1.1.1.-
  (S)-lactate + NAD(+) <=> pyruvate + NADH + H(+) [RHEA:23444]
  2-oxoglutarate + NADH + H(+) => (S)-2-hydroxyglutarate + NAD(+) [RHEA:57172]
  Location: Cytoplasm
  Function: Interconverts simultaneously and stereospecifically pyruvate and lactate with concomitant interconversion of NADH and NAD(+). Can also use 2-oxoglutarate as substrate and catalyze the reduction of 2-oxoglutarate to L-2-hydroxyglutarate.
  Evidence for the pathway: by similarity
Step 1 of 1: L-lactate dehydrogenase B chain, gene LDHB, UniProt Q9XT86, EC 1.1.1.27
  (S)-lactate + NAD(+) <=> pyruvate + NADH + H(+) [RHEA:23444]
  Location: Cytoplasm. Mitochondrion inner membrane; Peripheral membrane protein
  Evidence for the pathway: by similarity

Pathway: pyruvate fermentation to lactate (fermentation) in Monodelphis domestica (Gray short-tailed opossum).
